COPG1: pathway-derived functional interactions
Reactome functional interaction network. Organism: Homo sapiens.

COPG1 is functionally linked, without direction, to [same complex, shared input] ACTR10, ACTR1A, ANK1, ANK2, ANK3, ARF4, ARFGAP1, ARFGAP2, ARFGAP3, BET1, BET1L, BNIP1, CAPZA1, CAPZA2, CAPZA3, CAPZB, CD55, CD59, CENPE, COG1, COG2, COG3, COG4, COG5, COG6, COG7, COG8, DCTN1, DCTN2, DCTN3, DCTN4, DCTN5, DCTN6, DYNC1H1, DYNC1I1, DYNC1I2, DYNC1LI1, DYNC1LI2, DYNLL1, DYNLL2, FOLR1, GBF1, GOLGA2, GOLGB1, GORASP1, GOSR1, GOSR2, INS, KDELR1, KDELR2, KDELR3, KIF11, KIF15, KIF18A, KIF22, KIF23, KIF26A, KIF2A, KIF2B, KIF2C, KIF3A, KIF3B, KIF3C, KIF4A, KIF4B, KIF5A, KIFAP3, KLC1, KLC2, NBAS, RAB1B, RACGAP1, RINT1, SEC22B, SPTA1, SPTAN1, SPTB, SPTBN1, SPTBN2, SPTBN4, SPTBN5, STX18, STX5, SURF4, TMED10, TMED2, TMED3, TMED7, TMED9, TMEM115, USE1, USO1, YKT6, ZW10.
COPG1 is functionally linked, without direction, to [same complex] ARCN1, COPA, COPB1, COPB2, COPE, COPZ1, COPZ2.